A compound

[Properties]
- Formula: C19H28O2
- Exact mass: 288.2089
- Mol weight: 288.42

[Reactions]
- this compound + NAD+ <=> Androstenedione + NADH + H+ (R01836, EC 1.1.1.239, 1.1.1.51)
- this compound + NADP+ <=> Androstenedione + NADPH + H+ (R01838, EC 1.1.1.51, 1.1.1.64)
- Dihydrotestosterone + NADP+ <=> this compound + NADPH + H+ (R02497, EC 1.3.1.22)
- 5beta-Dihydrotestosterone + NADP+ <=> this compound + NADPH + H+ (R02498, EC 1.3.1.3)
- this compound + H+ + NADH <=> Androstenediol + NAD+ (R02499, EC 1.1.1.145, 5.3.3.1)
- this compound + [Reduced NADPH---hemoprotein reductase] + Oxygen <=> 19-Hydroxytestosterone + [Oxidized NADPH---hemoprotein reductase] + H2O (R02501, EC 1.14.14.14)
- this compound + UDP-glucuronate <=> Testosterone glucuronide + UDP (R02502, EC 2.4.1.17)
- this compound + [Reduced NADPH---hemoprotein reductase] + Oxygen <=> 7alpha-Hydroxytestosterone + [Oxidized NADPH---hemoprotein reductase] + H2O (R02503, EC 1.14.14.1)
- this compound + 3 Oxygen + 3 [Reduced NADPH---hemoprotein reductase] <=> Estradiol-17beta + Formate + 4 H2O + 3 [Oxidized NADPH---hemoprotein reductase] (R10511, EC 1.14.14.14)
- this compound + Reduced ferredoxin + Oxygen + H+ <=> 1alpha-Hydroxytestosterone + H2O + Oxidized ferredoxin (R11349, EC 1.14.15.19)

[Pathways]
- Steroid hormone biosynthesis (map00140)
- Steroid degradation (map00984)
- Metabolic pathways (map01100)
- Microbial metabolism in diverse environments (map01120)
- Endocrine resistance (map01522)
- Ovarian steroidogenesis (map04913)
- GnRH secretion (map04929)
- Pathways in cancer (map05200)
- Prostate cancer (map05215)
- Progesterone, androgen and estrogen receptor agonists/antagonists (map07226)

[Modules]
- C19-Steroid hormone biosynthesis, pregnenolone => this compound => dihydrotestosterone (M00976)

[Networks]
- Steroid hormone biosynthesis (nt06019)
- Nuclear receptor signaling (cancer) (nt06227)
- Prostate cancer (nt06272)

[Classification]
- Compounds with biological roles > Steroids > 19-Carbon atoms > Androstane derivatives
- Compounds with biological roles > Hormones and transmitters > Steroid hormones > Androgens
- Lipids > ST  Sterol lipids > ST02 Steroids > ST0202 C19 steroids (androgens) and derivatives
- Phytochemical compounds > Terpenoids > Steroids > Androstane

This compound is Testosterone.
KEGG compound C00535
Also called: 17beta-Hydroxy-4-androsten-3-one

[Comment]
- Same as: D00075

[Cross-references]
- CAS: 58-22-0
- PubChem: 3817
- ChEBI: 17347
- LIPIDMAPS: LMST02020002
- KNApSAcK: C00003675
- PDB-CCD: TES[PDBj]
- J-GLOBAL: J4.590J
